Automatic matches of the figure's words to Homo sapiens gene names (unchecked): CD44, VWF, CHAD, CD36, CD47
Automatic matches of the figure's words to Mus musculus gene names (unchecked): Cd44, Vwf, Bsp, Chad, Cd36, Cd47

Caption: ECM-receptor interaction pathway enriched by human switch-like genes. Nodes enriched for human bimodal genes are colored orange, while nodes also identified as bimodal in mouse orthologs are outlined in bold. In all, the overlap between bimodal human and bimodal mouse orthologs contains thirteen unique genes represented in seven unique nodes in the ECM-receptor pathway. Nodes colored in gray were not identified as bimodal, while white nodes are used for genes that are not represented on the HGU133A array.
Paper: Human and mouse switch-like genes share common transcriptional regulatory mechanisms for bimodality. Adam Ertel, et al. BMC Genomics. 2008;9:628-628. PMC2631022, F1
Pathway figure: ECM-receptor interaction pathway enriched by human switch-like genes
